Relations of Homo sapiens TSPEAR-AS2 in Comparative Toxicogenomics Database, through Pathway Commons
Gene-to-gene relations here were derived automatically, often by joining two papers through a shared chemical. They need not mean that one gene acts on the other.

TSPEAR-AS2 has its expression controlled by INS [PMID 28628672].
TSPEAR-AS2 is affected by 3-isobutyl-1-methyl-7H-xanthine [PMID 28628672]; 4,4'-sulfonyldiphenol [PMID 28628672]; Securinine [PMID 32662633]; benzo[a]pyrene [PMID 27901495]; cisplatin [PMID 27392435]; dexamethasone [PMID 28628672]; indometacin [PMID 28628672]; propanal [PMID 26079696]; silicon dioxide [PMID 23806026]; thapsigargin [PMID 22378314]; tunicamycin [PMID 22378314]; valproic acid [PMID 28001369, 29154799].